Lysine biosynthesis in Corynebacterium striatum
Subsystem of iCstr1116FB23 (BioModels MODEL2304270004), a genome-scale metabolic model of Corynebacterium striatum. It holds 8 reactions and 11 genes.

- L-Aspartate + ATP <-> 4-Phospho-L-aspartate + ADP in the default. Aspartate kinase (EC 2.7.2.4), encoded by I6I73_06695.
- L-Aspartate 4-semialdehyde + NADP+ + Phosphate <-> 4-Phospho-L-aspartate + H+ + NADPH in the default. Aspartate-semialdehyde dehydrogenase (EC 1.2.1.11), encoded by I6I73_06690.
- L-Homoserine + NADP+ <-> L-Aspartate 4-semialdehyde + H+ + NADPH in the default. Homoserine dehydrogenase (NADPH) (EC 1.1.1.3), encoded by I6I73_02485.
- H2O + N-Succinyl-LL-2,6-diaminoheptanedioate -> LL-2,6-Diaminoheptanedioate + Succinate in the default. Succinyl-diaminopimelate desuccinylase (EC 3.5.1.18), encoded by I6I73_07310 or I6I73_02770.
- LL-2,6-Diaminoheptanedioate <-> Meso-2,6-Diaminoheptanedioate in the default. Diaminopimelate epimerase (EC 5.1.1.7), encoded by I6I73_00140.
- Meso-2,6-Diaminoheptanedioate + H+ -> CO2 + L-Lysine in the default. Diaminopimelate decarboxylase (EC 4.1.1.20), encoded by I6I73_02490.
- 2-Oxoglutarate + N-Succinyl-LL-2,6-diaminoheptanedioate <-> L-Glutamate + N-Succinyl-2-L-amino-6-oxoheptanedioate in the default. Succinyldiaminopimelate transaminase (EC 2.6.1.17), encoded by I6I73_01030 or I6I73_02805 or I6I73_03905.
- H2O + Succinyl-CoA + 2,3,4,5-Tetrahydrodipicolinate -> CoA + N-Succinyl-2-L-amino-6-oxoheptanedioate in the default. Tetrahydrodipicolinate succinylase (EC 2.3.1.117), encoded by I6I73_02780.

Genes: I6I73_06690, I6I73_06695, I6I73_02490, I6I73_00140, I6I73_02485, I6I73_07310, I6I73_02770, I6I73_01030, I6I73_02805, I6I73_03905, I6I73_02780